MNXR185025: carboxypeptidase Taq

Reaction: a proteinogenic amino acid + Peptides-holder = Carboxypeptidase-Taq-Substrates + H2O
Not balanced or not checked.
Compounds:
- a proteinogenic amino acid (MNXM1075; metacycM:Amino-Acids-20), C2H4NO2*, charge 0, SMILES [*][C@H]([NH3+])C(=O)[O-]
- Peptides-holder (MNXM1091371; seedM:cpd36163), C2H3NO2*2, charge 0, SMILES [*][NH2+][C@@H]([*])C(=O)[O-]
- Carboxypeptidase-Taq-Substrates (MNXM1091361; seedM:cpd36072), C4H5N2O3*3, charge 0, SMILES [*][NH2+][C@@H]([*])C(=O)N[C@@H]([*])C(=O)[O-]
- H2O (WATER; mnx:WATER), H2O, charge 0, SMILES [H]O[H]
EC numbers: 3.4.17.19 (carboxypeptidase Taq)

The same reaction in each source database:
- ModelSEED rxn43222: H2O + Carboxypeptidase-Taq-Substrates = Amino-Acids-20 + Peptides-holder
